Text mining of the figure suggests these Homo sapiens genes: RHOA, ROCK1, ROCK2, FHOD1, PTEN, TNF

Caption: Schematic diagram illustrating the suppressive effects of thymol on lipopolysaccharides (LPS)-induced inflammation and its possible interplay with Ras homolog family member A/Rho-associated coiled-coil containing protein kinase (RhoA/ROCK) signaling pathway. inhibition; potential stimulation
Paper: Anti-Inflammatory Activity of Thymol and Thymol-Rich Essential Oils: Mechanisms, Applications, and Recent Findings. Custódia Gago, et al. Molecules. 2025 Jun;30(11). PMC12155930, F6
Pathway figure: Anti-Inflammatory Activity of Thymol and Thymol-Rich Essential Oils: Mechanisms, Applications, and Recent Findings
